Possible Homo sapiens genes, matched automatically to the figure's text: CTCF, AGO1, DNMT3A, DROSHA, EZH2

Caption: (A) miRNA precursors are expressed as stem-loop structures, which (B) interact with Drosha and DGR8, where they are processed then exported from the nucleus by Exportin 5. (C) These transcripts are further processed by Dicer to small (21–23 nt) dsRNAs, one strand of which is loaded into AGO component of the RNA-induced silencing complex (RISC). Exogenously introduced siRNAs can also be processed by RISC. Either the endogenous miRNA or exogenously added siRNAs can then to target (D) the repression of translation and/or (E) cleavage of homology containing transcripts,. Some small RNAs are functional in the nucleus. (F) Exogenously introduced small antisense RNAs (asRNAs) can target epigenetic silencing of targeted loci,,, a pathway that miRNAs may also utilize in the nucleus. (G) tiRNAs and spliRNAs, are also expressed through an unknown pathway that may involve RNAPII backtracking and TFIIS cleavage, with the tiRNAs shown to modulate CTCF chromatin localization and to be associated with nucleosome position.
Paper: The rise of regulatory RNA. K.V. Morris, et al. Nat Rev Genet. ;15(6):423-437. PMC4314111, Figure 2
Pathway figure: Rise of regulatory RNA
